A KEGG ortholog group

Functional classification:
* KEGG Orthology (KO) > Not Included in Pathway or Brite > Unclassified: signaling and cellular processes > Signaling proteins

This ortholog is interferon alpha-inducible protein 27.
KEGG ortholog K26409
Symbol: IFI27, ISG12

Genes in model organisms:
* Homo sapiens (human): IFI27L1, IFI27, IFI27L2
* Mus musculus (house mouse): Ifi27l2b, Ifi27, Ifi27l2a
* Rattus norvegicus (rat): Ifi27, Ifi27l2a
* Danio rerio (zebrafish): ifi27.8, ifi27.4, ifi27.1, ifi27.7, ifi27.6, ifi27.3, ifi27.2

References:
* Gytz H et al. Apoptotic properties of the type 1 interferon induced family of human mitochondrial membrane ISG12 proteins. Biol Cell 109:94-112 (2017) doi:10.1111/boc.201600034
* Martensen PM et al. The interferon alpha induced protein ISG12 is localized to the nuclear membrane. Eur J Biochem 268:5947-54 (2001) doi:10.1046/j.0014-2956.2001.02545.x
* Parker N and Porter AC. Identification of a novel gene family that includes the interferon-inducible human genes 6-16 and ISG12. BMC Genomics 5:8 (2004) doi:10.1186/1471-2164-5-8
